fabD (Malonyl CoA-acyl carrier protein transacylase, P0AAI9), Escherichia coli K-12
============================================================

Lipid metabolism enzyme curated in SwissLipids (SLP:000001778). Curated reactions: 1.

- malonyl-CoA + holo-[ACP] => malonyl-[ACP] + CoA [RHEA:41793]